Organism: Homo sapiens

Subunits:
Junctional adhesion molecule A (F11R, UniProt Q9Y624). Seems to play a role in epithelial tight junction formation. Appears early in primordial forms of cell junctions and recruits PARD3. The association of the PARD6-PARD3 complex may prevent the interaction of PARD3 with JAM1, thereby preventing tight junction assembly (By similarity). Plays a role in regulating monocyte transmigration involved in integrity of epithelial barrier. Involved in platelet activation. In case of orthoreovirus infection, serves as receptor for the virus.
Integrin alpha-IIb (ITGA2B, UniProt P08514). Integrin alpha-IIb/beta-3 is a receptor for fibronectin, fibrinogen, plasminogen, prothrombin, thrombospondin and vitronectin. It recognizes the sequence R-G-D in a wide array of ligands. It recognizes the sequence H-H-L-G-G-G-A-K-Q-A-G-D-V in fibrinogen gamma chain. Following activation integrin alpha- IIb/beta-3 brings about platelet/platelet interaction through binding of soluble fibrinogen. This step leads to rapid platelet aggregation which physically plugs ruptured endothelial cell surface
Integrin beta-3 (ITGB3, UniProt P05106)

Enzyme or complex: ITGA2B-ITGB3-F11R complex